O1a-O2a:*-C1z:C1y-C1y
KEGG reaction class RC00077 (atom-type changes at the reaction centre, the different atoms and the matched atoms)

Substrate-product pairs:
* D-Glucose / Sucrose
* Sucrose / alpha-D-Glucose
* Raffinose / Melibiose
* D-Aldose / alpha-D-Aldosyl beta-D-fructoside
* Lactosylceramide / GM3
* Stachyose / D-Gal alpha 1->6D-Gal alpha 1->6D-Glucose
* Galactosylceramide / GM4
* 1,2-Diacyl-3-beta-D-galactosyl-sn-glycerol / 1,2-Diacyl-3-[3-(alpha-D-N-acetylneuraminyl)-beta-D-galactosyl]-sn-glycerol
* beta-D-Galactosyl-1,3-N-acetyl-alpha-D-galactosaminyl-R / alpha-N-Acetylneuraminyl-2,3-beta-D-galactosyl-1,3-N-acetyl-alpha-D-galactosaminyl-R
* beta-D-Galactosyl-1,4-N-acetyl-D-glucosaminyl-glycoprotein / alpha-N-Acetylneuraminyl-2,3-beta-D-galactosyl-1,4-N-acetyl-D-glucosaminyl-glycoprotein
* N-Acetyl-D-galactosaminyl-(N-acetylneuraminyl)-D-galactosyl-D-glucosylceramide / GA2
* D-Galactosyl-N-acetyl-D-galactosaminyl-(N-acetylneuraminyl)-D-galactosyl-D-glucosylceramide / N-Acetylneuraminyl-D-galactosyl-N-acetyl-D-galactosaminyl-(N-acetylneuraminyl)-D-galactosyl-D-glucosylceramide
* D-Galactosyl-N-acetyl-D-galactosaminyl-(N-acetylneuraminyl)-D-galactosyl-D-glucosylceramide / GA1
* beta-D-Galactosyl-(1->4)-N-acetyl-beta-D-glucosaminyl-(1->3)-beta-D-galactosyl-(1->4)-beta-D-glucosyl-(1<->1)-ceramide / alpha-N-Acetylneuraminyl-2,3-beta-D-galactosyl-1,4-N-acetyl-beta-D-glucosaminyl-1,3-beta-D-galactosyl-1,4-D-glucosylceramide
* 3-Ketosucrose / 3-Dehydro-D-glucopyranose
* 3-Deoxy-D-manno-octulosonyl-lipid IV(A) / KDO2-lipid IVA
* GT1b / GD1b
* N-Acetyl-alpha-neuraminyl-(2->3)-beta-D-galactosyl-(1->3)-N-acetyl-beta-D-galactosaminyl-R / beta-D-Galactosyl-(1->3)-N-acetyl-beta-D-galactosaminyl-R
* alpha-Kdo-(2->8)-alpha-Kdo-(2->4)-alpha-Kdo-(2->6)-lipid IVA / alpha-Kdo-(2->8)-[alpha-Kdo-(2->4)]-alpha-Kdo-(2->4)-alpha-Kdo-(2->6)-lipid IVA
* 1-PEtN-KDO2-lipid A / 1-PEtN-KDO-lipid A

Reactions:
* 2 Sucrose <=> D-Glucose + 1F-beta-D-Fructosylsucrose (R00015)
* Sucrose + H2O <=> D-Fructose + D-Glucose (R00801)
* Sucrose + H2O <=> beta-D-Fructose + alpha-D-Glucose (R00802)
* Raffinose + H2O <=> Melibiose + D-Fructose (R02410)
* CMP-N-acetylneuraminate + 1,2-Diacyl-3-beta-D-galactosyl-sn-glycerol <=> CMP + 1,2-Diacyl-3-[3-(alpha-D-N-acetylneuraminyl)-beta-D-galactosyl]-sn-glycerol (R03468)
* CMP-N-acetylneuraminate + Lactosylceramide <=> CMP + GM3 (R03488)
* Lactosylceramide + N-Acetylneuraminate <=> GM3 + H2O (R03491)
* Stachyose + H2O <=> D-Gal alpha 1->6D-Gal alpha 1->6D-Glucose + D-Fructose (R03635)
* Galactosylceramide + N-Acetylneuraminate <=> GM4 + H2O (R04018)
* Sucrose + (2,1-beta-D-Fructosyl)n <=> D-Glucose + (2,1-beta-D-Fructosyl)n (R04194)
* alpha-D-Aldosyl beta-D-fructoside + D-Aldose <=> D-Aldose + alpha-D-Aldosyl beta-D-fructoside (R04422)
* CMP-N-acetylneuraminate + beta-D-Galactosyl-1,3-N-acetyl-alpha-D-galactosaminyl-R <=> CMP + alpha-N-Acetylneuraminyl-2,3-beta-D-galactosyl-1,3-N-acetyl-alpha-D-galactosaminyl-R (R04590)
* CMP-N-acetylneuraminate + beta-D-Galactosyl-1,4-N-acetyl-D-glucosaminyl-glycoprotein <=> CMP + alpha-N-Acetylneuraminyl-2,3-beta-D-galactosyl-1,4-N-acetyl-D-glucosaminyl-glycoprotein (R04596)
* CMP-N-acetylneuraminate + GA2 <=> CMP + N-Acetyl-D-galactosaminyl-(N-acetylneuraminyl)-D-galactosyl-D-glucosylceramide (R04630)
* N-Acetyl-D-galactosaminyl-(N-acetylneuraminyl)-D-galactosyl-D-glucosylceramide + H2O <=> GA2 + N-Acetylneuraminate (R04634)
* CMP-N-acetylneuraminate + GA1 <=> CMP + D-Galactosyl-N-acetyl-D-galactosaminyl-(N-acetylneuraminyl)-D-galactosyl-D-glucosylceramide (R04647)
* CMP-N-acetylneuraminate + D-Galactosyl-N-acetyl-D-galactosaminyl-(N-acetylneuraminyl)-D-galactosyl-D-glucosylceramide <=> CMP + N-Acetylneuraminyl-D-galactosyl-N-acetyl-D-galactosaminyl-(N-acetylneuraminyl)-D-galactosyl-D-glucosylceramide (R04648)
* D-Galactosyl-N-acetyl-D-galactosaminyl-(N-acetylneuraminyl)-D-galactosyl-D-glucosylceramide + N-Acetylneuraminate <=> N-Acetylneuraminyl-D-galactosyl-N-acetyl-D-galactosaminyl-(N-acetylneuraminyl)-D-galactosyl-D-glucosylceramide + H2O (R04650)
* CMP-N-acetylneuraminate + beta-D-Galactosyl-(1->4)-N-acetyl-beta-D-glucosaminyl-(1->3)-beta-D-galactosyl-(1->4)-beta-D-glucosyl-(1<->1)-ceramide <=> CMP + alpha-N-Acetylneuraminyl-2,3-beta-D-galactosyl-1,4-N-acetyl-beta-D-glucosaminyl-1,3-beta-D-galactosyl-1,4-D-glucosylceramide (R04656)
* 3-Deoxy-D-manno-octulosonyl-lipid IV(A) + CMP-3-deoxy-D-manno-octulosonate <=> KDO2-lipid IVA + CMP (R05074)
* CMP-N-acetylneuraminate + GD1b <=> CMP + GT1b (R05116)
* GT1b + H2O <=> GD1b + N-Acetylneuraminate (R05117)
* D-Glucose + Levan <=> Sucrose + Levan (R05140)
* alpha-Kdo-(2->8)-alpha-Kdo-(2->4)-alpha-Kdo-(2->6)-lipid IVA + CMP-3-deoxy-D-manno-octulosonate <=> alpha-Kdo-(2->8)-[alpha-Kdo-(2->4)]-alpha-Kdo-(2->4)-alpha-Kdo-(2->6)-lipid IVA + CMP (R09765)
* CMP-N-acetylneuraminate + beta-D-Galactosyl-(1->3)-N-acetyl-beta-D-galactosaminyl-R <=> CMP + N-Acetyl-alpha-neuraminyl-(2->3)-beta-D-galactosyl-(1->3)-N-acetyl-beta-D-galactosaminyl-R (R11715)
* 1-PEtN-KDO2-lipid A + H2O <=> 1-PEtN-KDO-lipid A + 3-Deoxy-D-manno-octulosonate (R12219)
* 3-Ketosucrose + H2O <=> 3-Dehydro-D-glucopyranose + D-Fructose (R13128)

Pathways:
* Galactose metabolism (rn00052)
* Starch and sucrose metabolism (rn00500)
* Lipopolysaccharide biosynthesis (rn00540)
* Glycerolipid metabolism (rn00561)
* Sphingolipid metabolism (rn00600)
* Metabolic pathways (rn01100)

Orthologs:
* levansucrase [EC:2.4.1.10] (K00692)
* oligo-1,6-glucosidase [EC:3.2.1.10] (K01182)
* sialidase-1 [EC:3.2.1.18] (K01186)
* alpha-glucosidase [EC:3.2.1.20] (K01187)
* beta-fructofuranosidase [EC:3.2.1.26] (K01193)
* sucrase-isomaltase [EC:3.2.1.48 3.2.1.10] (K01203)
* 3-deoxy-D-manno-octulosonic-acid transferase [EC:2.4.99.12 2.4.99.13 2.4.99.14 2.4.99.15] (K02527)
* maltase-glucoamylase [EC:3.2.1.20 3.2.1.3] (K12047)
* lysosomal alpha-glucosidase [EC:3.2.1.20] (K12316)
* neutral alpha-glucosidase C [EC:3.2.1.20] (K12317)
* sialidase-2/3/4 [EC:3.2.1.18] (K12357)
* sulfoquinovosidase [EC:3.2.1.199] (K15922)
* inulosucrase [EC:2.4.1.9] (K20811)
* 3-deoxy-D-manno-octulosonic acid-hydrolase [EC:3.2.1.144] (K23082)
* 3-deoxy-D-manno-octulosonic acid-hydrolase (K23083)
* sialidase [EC:3.2.1.18] (K23550)
* beta-fructofuranosidase [EC:3.2.1.26] (K28898)
